Norethindrone
Xenopus laevis, Comparative Toxicogenomics Database, MeSH D009640

Interactions in context:
- Norethindrone binds to and results in increased activity of AR.L protein (PMID 33049310)
- Norethindrone binds to and results in increased activity of ESR1.L protein (PMID 33049310)
- Norethindrone binds to and results in increased activity of ESR2.L protein (PMID 33049310)
